Aceglatone (JAN/INN)
KEGG drug D01805
Also called: Glucaron (TN)

Properties
Formula: C10H10O8
Exact mass: 258.0376
Mol weight: 258.18

Efficacy
Antineoplastic

Targets
GUSB

Pathways of the targets
Pentose and glucuronate interconversions (hsa00040)

Classification
Target-based classification of drugs > Enzymes > Hydrolases (EC3) > Glycosidases > GUSB

Cross-references
CAS: 642-83-1
PubChem: 7848867
ChEBI: 31160
LigandBox: D01805
NIKKAJI: J3.315D
